Reaction catalysed:
- (R)-glycerate + NAD(+) = 3-hydroxypyruvate + NADH + H(+)
Rhea reactions: (R)-glycerate + NAD(+) = 3-hydroxypyruvate + NADH + H(+) (RHEA:17905)
Pathways recorded on its proteins:
- Photosynthesis; photorespiration; 3-phospho-D-glycerate from glycine (2)
- One-carbon metabolism; formaldehyde assimilation via serine pathway (2)

Swiss-Prot proteins (5 in 5 organisms):
- Arabidopsis thaliana (Mouse-ear cress): HPR (Q9C9W5)
- Cucumis sativus (Cucumber): HPR-A (P13443)
- Hyphomicrobium methylovorum: P36234
- Methylorubrum extorquens (strain ATCC 14718 / DSM 1338 / JCM 2805 / NCIMB 9133 / AM1) (Methylobacterium extorquens): hprA (Q59516)
- Pediococcus acidilactici: ldhD (Q59642)

This is EC 1.1.1.29, glycerate dehydrogenase.
Other names: D-glycerate dehydrogenase; hydroxypyruvate dehydrogenase
Class: Oxidoreductases (EC 1.-.-.-) > Acting on the CH-OH group of donors (EC 1.1.-.-) > With NAD(+) or NADP(+) as acceptor (EC 1.1.1.-)
